MNXR146237: ribokinase

Reaction: D-ribose + ATP = aldehydo-D-ribose 5-phosphate + H(+) + ADP
Mass and charge balanced.
Compounds:
- D-ribose (MNXM1108051; chebi:47013), C5H10O5, charge 0, SMILES OC[C@H]1OC(O)[C@H](O)[C@@H]1O
- ATP (MNXM3; chebi:30616), C10H12N5O13P3, charge -4, SMILES NC1=NC=NC2=C1N=CN2[C@@H]1O[C@H](COP(=O)([O-])OP(=O)([O-])OP(=O)([O-])[O-])[C@@H](O)[C@H]1O
- aldehydo-D-ribose 5-phosphate (MNXM1363911; chebi:58273), C5H9O8P, charge -2, SMILES O=C[C@H](O)[C@H](O)[C@H](O)COP(=O)([O-])[O-]
- H(+) (MNXM1; mnx:PROTON), H, charge 1, SMILES [H+]
- ADP (MNXM40333; chebi:456216), C10H12N5O10P2, charge -3, SMILES NC1=NC=NC2=C1N=CN2[C@@H]1O[C@H](COP(=O)([O-])OP(=O)([O-])[O-])[C@@H](O)[C@H]1O
EC numbers: 2.7.1.15 (ribokinase)

The same reaction in each source database:
- SABIO-RK 111: ATP + D-Ribose = ADP + D-Ribose 5-phosphate
